Subunit: BMX
Organism: Homo sapiens

Complexes listed under this subunit:
1. BMX x2 [PDB; PDB:6i99, PDB:3sxr]